DTMP biosynthesis via salvage pathway in Aliivibrio fischeri (strain ATCC 700601 / ES114) (Vibrio fischeri)

Class: Pyrimidine metabolism

Sub-pathway: dTMP from thymine
Step 1 of 2: Thymidine phosphorylase, gene deoA (VF_0505), UniProt Q5E7J6, EC 2.4.2.4
  thymidine + phosphate = 2-deoxy-alpha-D-ribose 1-phosphate + thymine [RHEA:16037]
  Function: The enzymes which catalyze the reversible phosphorolysis of pyrimidine nucleosides are involved in the degradation of these compounds and in their utilization as carbon and energy sources, or in the rescue of pyrimidine bases for nucleotide synthesis.
  Evidence for the pathway: by sequence model
